MNXR147451: primary-amine oxidase

Reaction: an aldehyde (MNXM277) + NH4(+) (MNXM729302) + H2O2 (MNXM732620) = a primary amine (MNXM730110) + O2 (MNXM735438) + H2O (WATER)
Not balanced or not checked.
EC numbers: 1.4.3.21 (primary-amine oxidase)

The same reaction in each source database:
- MetaCyc RXN-9597: a primary amine + H2O + dioxygen + H+ => an aldehyde + ammonium + hydrogen peroxide
